DEAFNESS, AUTOSOMAL DOMINANT 1 (disorder)
Organism: Homo sapiens
Source: DisGeNet, disease

Members (10):
CD164, CEACAM16, COL11A2, DIAPH1, MCM2, MYO1C, MYO6, P2RX2, TBC1D24, TNC